Mechanism of CYLD function in oxidative stress-induced DNA damage
The Potential of Cylindromatosis (CYLD) as a Therapeutic Target in Oxidative Stress-Associated Pathologies: A Comprehensive Evaluation. Zhenzhou Huang, et al. Int J Mol Sci. 2023 May;24(9). PMC10179184, F2

Schematic representation of the mechanism of CYLD function in oxidative stress-induced DNA damage. Oxidative stress-induced DNA damage may stimulate the assembly of DNAPKsome and the activation of Mps1, which phosphorylates c-Abl and promotes its cytoplasmic translocation. Also, c-Abl phosphorylates OTULIN, disrupting its binding to LUBAC. The released LUBAC interacts with SPATA2 and participates in the TNF-R1-mediated signaling pathway, promoting the interaction between CYLD and LUBAC. CYLD-LUBAC binding induces DNA damage by interacting with regulatory proteins and stimulating NF-kB activation. Additionally, oxidative stress activates IKKβ, which induces CYLD phosphorylation, in turn activating CYLD’s deubiquitination function and terminating NF-κB signaling

Candidate Homo sapiens genes, from OCR of the figure and alias matching: OTULIN, SPATA2, CYLD
